Relations between molecules in a Homo sapiens pathway from PathBank.
The pairs below are inferred automatically from reactions and complexes. Any citations are for those, not for the pair itself.

Each of ABCC8, ABCC9, KCNA5, KCND3, KCNE1, KCNE2, KCNH2, KCNIP2, KCNJ11, KCNJ2, KCNJ3, KCNJ4, KCNJ5, KCNJ8, KCNK1, KCNQ1 catalyses a step that precedes the step catalysed by ATP1A1, ATP1A2, ATP1A3, ATP1A4, ATP1B1, ATP1B2, ATP1B3, FXYD2 [PMID 2430951, 2477373, 2559024, 2838329, 8798450, 8918259 and 64 more]; HCN4.
Each of ALG10B, SNTA1, SNTB1, SNTB2 catalyses a step that precedes the step catalysed by ATP1A1, ATP1A2, ATP1A3, ATP1A4, ATP1B1, ATP1B2, ATP1B3, FXYD2, HCN4.
Each of ATP1A1, ATP1A2, ATP1A3, ATP1A4, ATP1B1, ATP1B2, ATP1B3, FXYD2 catalyses a step that precedes the step catalysed by ABCC8, ABCC9, KCNA5, KCND3, KCNE1, KCNE2, KCNH2, KCNIP2, KCNJ11, KCNJ2, KCNJ3, KCNJ4, KCNJ5, KCNJ8, KCNK1, KCNQ1 [PMID 2430951, 2477373, 2559024, 2838329, 8798450, 8918259 and 64 more]; ALG10B, SNTA1, SNTB1, SNTB2; DLG1, SCN5A, SCNN1A, SCNN1B, SCNN1D, SCNN1G [PMID 1309946, 1325650, 2430951, 2477373, 2559024, 2838329 and 51 more]; SLC8A1 [PMID 1374913, 2430951, 2477373, 2559024, 2838329, 8021246 and 12 more].
Each of CACNA1C, CACNA2D2, CACNB1, TRPV5 catalyses a step that precedes the step catalysed by RYR2; SLC8A1 [PMID 1309948, 1374913, 2457808, 2844759, 5961668, 6218823 and 54 more].
Each of CACNA1G, CACNA1H catalyses a step that precedes the step catalysed by RYR2, SLC8A1.
Each of DLG1, SCN5A, SCNN1A, SCNN1B, SCNN1D, SCNN1G catalyses a step that precedes the step catalysed by ATP1A1, ATP1A2, ATP1A3, ATP1A4, ATP1B1, ATP1B2, ATP1B3, FXYD2 [PMID 1309946, 1325650, 2430951, 2477373, 2559024, 2838329 and 51 more]; HCN4.
HCN4 catalyses a step that precedes the step catalysed by ABCC8, ALG10B, DLG1, KCNA5, KCND3, KCNE1, KCNE2, KCNH2, KCNIP2, KCNJ2, KCNJ3, KCNJ4, KCNJ5, KCNJ8, KCNK1, KCNQ1, SCN5A, SCNN1A, SCNN1B, SCNN1D, SCNN1G, SLC8A1, SNTA1, SNTB1, SNTB2; ABCC9, KCNJ11 [PMID 9023774, 9230439, 9452476, 9831708, 10025409, 10219239 and 55 more].
SLC8A1 catalyses a step that precedes the step catalysed by ATP1A1, ATP1A2, ATP1A3, ATP1A4, ATP1B1, ATP1B2, ATP1B3, FXYD2 [PMID 1374913, 2430951, 2477373, 2559024, 2838329, 8021246 and 12 more]; CACNA1C, CACNA2D2, CACNB1, TRPV5 [PMID 1309948, 1374913, 2457808, 2844759, 5961668, 6218823 and 54 more]; CACNA1G, CACNA1H, HCN4.
Each of ABCC8, ABCC9, KCNA5, KCND3, KCNE1, KCNE2, KCNH2, KCNIP2, KCNJ11, KCNJ2, KCNJ3, KCNJ4, KCNJ5, KCNJ8, KCNK1, KCNQ1 controls transport of the chemical potassium(1+) [PMID 9023774, 9230439, 9452476, 9831708, 10025409, 10219239 and 51 more].
Each of ALG10B, DLG1 controls transport of the chemical potassium(1+).
Each of ATP1A1, ATP1A2, ATP1A3, ATP1A4, ATP1B1, ATP1B2, ATP1B3 controls transport of the chemical sodium(1+) [PMID 2430951, 2477373, 2559024, 2838329, 8798450, 8918259 and 7 more]; potassium(1+) [PMID 2430951, 2477373, 2559024, 2838329, 8798450, 8833915 and 10 more].
Each of CACNA1C, CACNA2D2 controls transport of the chemical calcium(2+) [PMID 1309948, 2457808, 2844759, 5961668, 6218823, 7641683 and 63 more].
Each of CACNA1G, CACNA1H controls transport of the chemical calcium(2+).
Each of CACNB1, TRPV5 controls transport of the chemical calcium(2+) [PMID 1309948, 2457808, 2844759, 5961668, 6218823, 8107964 and 49 more].
FXYD2 controls transport of the chemical potassium(1+), sodium(1+) [PMID 2430951, 2477373, 2559024, 2838329, 8798450, 8918259 and 7 more].
HCN4 controls transport of the chemical sodium(1+); potassium(1+) [PMID 9023774, 9230439, 9452476, 9831708, 10025409, 10219239 and 51 more].
RYR2 controls transport of the chemical calcium(2+) [PMID 2298749, 2321095, 2536303, 7588753, 8809036, 9395096 and 10 more].
Each of SCN5A, SCNN1A, SCNN1B, SCNN1D, SCNN1G controls transport of the chemical sodium(1+) [PMID 1309946, 1325650, 7720699, 8626462, 8987816, 9037075 and 38 more].
SLC8A1 controls transport of the chemical calcium(2+), sodium(1+) [PMID 1374913, 8021246, 12406570, 20298697, 26421717].
Each of SNTA1, SNTB1, SNTB2 controls transport of the chemical sodium(1+).
Found in complexes with one another: ATP1A1, ATP1A2, ATP1A3, ATP1A4, ATP1B1, ATP1B2, ATP1B3, FXYD2 [PMID 14681455, 18075585, 19542013, 21228272, 25772291, 35803952 and 1 more].
Found in complexes with one another: ABCC8, ABCC9, KCNJ11, KCNJ8 [PMID 9182806, 9382894, 9488482, 9831708, 10194514, 14681455 and 6 more].
Found in complexes with one another: SCN5A, SNTA1, SNTB1, SNTB2 [PMID 14681455, 19899002, 29068540].
Found in complexes with one another: ALG10B, KCNE2, KCNH2 [PMID 10219239, 14681455].
Found in complexes with one another: CACNA1C, CACNA2D2, CACNB1.
Found in complexes with one another: CACNA1G, CACNA1H.
Found in complexes with one another: DLG1, KCNA5.
Found in complexes with one another: KCND3, KCNIP2.
Found in complexes with one another: KCNE1, KCNQ1 [PMID 12623297, 14681455, 20974964, 25037568].
Found in complexes with one another: KCNJ2, KCNJ4.
Found in complexes with one another: KCNJ3, KCNJ5 [PMID 9478984, 9765280, 14681455].
Found in complexes with one another: TPM1, TPM2.

Genes (45): ABCC8, ABCC9, ALG10B, ATP1A1, ATP1A2, ATP1A3, ATP1A4, ATP1B1, ATP1B2, ATP1B3, CACNA1C, CACNA1G, CACNA1H, CACNA2D2, CACNB1, DLG1, FXYD2, HCN4, KCNA5, KCND3, KCNE1, KCNE2, KCNH2, KCNIP2, KCNJ11, KCNJ2, KCNJ3, KCNJ4, KCNJ5, KCNJ8, KCNK1, KCNQ1, RYR2, SCN5A, SCNN1A, SCNN1B, SCNN1D, SCNN1G, SLC8A1, SNTA1, SNTB1, SNTB2, TPM1, TPM2, TRPV5
Small molecules (3): calcium(2+); potassium(1+); sodium(1+)

Pathway: Alprenolol Action Pathway